ethylmalonic acid
Mus musculus, Comparative Toxicogenomics Database, MeSH C038080

Effects on cell and tissue processes:
- [Diquat affects carboxylic acid metabolic process] which results in decreased abundance of ethylmalonic acid, in Kidney (PMID 36851058)
- [Glyphosate affects carboxylic acid metabolic process] which results in increased abundance of ethylmalonic acid, in Testis (PMID 37087751)
